4-hydroxyphenylacetate 3-monooxygenase
EC 1.14.14.9
Class: Oxidoreductases > Acting on paired donors, with incorporation or reduction of molecular oxygen > With reduced flavin or flavoprotein as one donor, and incorporation of one atom of oxygen into the other donor
Systematic name: 4-hydroxyphenylacetate,FADH2:oxygen oxidoreductase (3-hydroxylating)
Also called: p-hydroxyphenylacetate 3-hydroxylase; 4-hydroxyphenylacetic acid-3-hydroxylase; p-hydroxyphenylacetate hydroxylase (FAD); 4 HPA 3-hydroxylase; p-hydroxyphenylacetate 3-hydroxylase (FAD); HpaB

## Reaction
- 4-hydroxyphenylacetate + FADH2 + O2 = 3,4-dihydroxyphenylacetate + FAD + H2O

## Reactions in KEGG
- 4-Hydroxyphenylacetate + Oxygen + NADH + H+ <=> 3,4-Dihydroxyphenylacetate + NAD+ + H2O (R02698)
- 3-Hydroxyphenylacetate + Oxygen + NADH + H+ <=> 3,4-Dihydroxyphenylacetate + NAD+ + H2O (R03299)

## Substrates
- 4-hydroxyphenylacetate; FADH2; O2

## Products
- 3,4-dihydroxyphenylacetate; FAD; H2O

## Pathways
- Tyrosine metabolism (map00350)
- Metabolic pathways (map01100)
- Microbial metabolism in diverse environments (map01120)

## Comment
- The enzyme from Escherichia coli attacks a broad spectrum of phenolic compounds. The enzyme uses FADH2 as a substrate rather than a cofactor [4]. FADH2 is provided by EC 1.5.1.36, flavin reductase (NADH) [5,6].

## Orthologs
- anthranilate 3-monooxygenase (FAD) / 4-hydroxyphenylacetate 3-monooxygenase (K16901)
- 4-hydroxyphenylacetate 3-monooxygenase (hpaB, K00483)
- 4-hydroxyphenylacetate 3-monooxygenase (C2-hpah, K23492)

## History
- EC 1.14.14.9 created 1972 as EC 1.14.13.3, transferred 2011 to EC 1.14.14.9

## References
- ADACHI K et al. METABOLISM OF P-HYDROXYPHENYLACETIC ACID IN PSEUDOMONAS OVALIS. Biochim Biophys Acta 93:483-93 (1964) PMID:14263147
- Prieto MA et al. Characterization of an Escherichia coli aromatic hydroxylase with a broad substrate range. J Bacteriol 175:2162-7 (1993) PMID:8458860
- Prieto MA and Garcia JL. Molecular characterization of 4-hydroxyphenylacetate 3-hydroxylase of Escherichia coli. A two-protein component enzyme. J Biol Chem 269:22823-9 (1994) PMID:8077235
- Xun L and Sandvik ER. Characterization of 4-hydroxyphenylacetate 3-hydroxylase (HpaB) of Escherichia coli as a reduced flavin adenine dinucleotide-utilizing monooxygenase. Appl Environ Microbiol 66:481-6 (2000) PMID:10653707
- Galan B et al. Functional analysis of the small component of the 4-hydroxyphenylacetate 3-monooxygenase of Escherichia coli W: a prototype of a new Flavin:NAD(P)H reductase subfamily. J Bacteriol 182:627-36 (2000) PMID:10633095
- Louie TM et al. Coordinated production and utilization of FADH2 by NAD(P)H-flavin oxidoreductase  and 4-hydroxyphenylacetate 3-monooxygenase. Biochemistry 42:7509-17 (2003) PMID:12809507
